Reaction: H2O + 2-Aminobenzoyl-KFRSSKQ-N-(2,4-dinitrophenyl)ethylenediamine <-> SSKQ-N-(2,4-dinitrophenyl)ethylenediamine + 2-Aminobenzoyl-KFR (SABIO-RK)

Homo sapiens: Serine endopeptidases (EC 3.4.21), KLK6 (Q92876). Source: Substrate specificity of human kallikrein 6: salt and glycosaminoglycan activation effects (PMID 16321973).
  2-Aminobenzoyl-KFRSSKQ-N-(2,4-dinitrophenyl)ethylenediamine + H2O => SSKQ-N-(2,4-dinitrophenyl)ethylenediamine + 2-Aminobenzoyl-KFR; recombinant; pH 7.5, 37 °C; kcat 29.6 s^-1, Km(2-Aminobenzoyl-KFRSSKQ-N-(2,4-dinitrophenyl)ethylenediamine) 6.3e-06 M, concentration(unknown compound) 7.5e-09 to 1.5e-08 M, kcat/Km(2-Aminobenzoyl-KFRSSKQ-N-(2,4-dinitrophenyl)ethylenediamine) 4.698e+06 M^-1 s^-1, concentration(2-Aminobenzoyl-KFRSSKQ-N-(2,4-dinitrophenyl)ethylenediamine) 1e-07 to 1e-05 M
  2-Aminobenzoyl-KFRSSKQ-N-(2,4-dinitrophenyl)ethylenediamine + H2O => SSKQ-N-(2,4-dinitrophenyl)ethylenediamine + 2-Aminobenzoyl-KFR; recombinant; pH 9, 37 °C; kcat/Km(2-Aminobenzoyl-KFRSSKQ-N-(2,4-dinitrophenyl)ethylenediamine) 2.65e+05 M^-1 s^-1, concentration(2-Aminobenzoyl-KFRSSKQ-N-(2,4-dinitrophenyl)ethylenediamine) 1e-07 to 1e-05 M, kcat 1.3 s^-1, concentration(unknown compound) 7.5e-09 to 1.5e-08 M, Km(2-Aminobenzoyl-KFRSSKQ-N-(2,4-dinitrophenyl)ethylenediamine) 4.9e-06 M